chromate (cpd11595) in ModelSEED biochemistry

formula CrO4, charge -2, mass 118.0; SMILES [O]=[Cr](=[O])([O-])[O-]; InChIKey ZCDOYSPFYFSLEW-UHFFFAOYSA-N

Synonyms: CrO4(2-); CrO42-; [CrO4](2-); chromate(VI); tetraoxidochromate(2-); tetraoxidochromate(VI); tetraoxochromate(2-); tetraoxochromate(VI)

MetaCyc CPD-4422; ChEBI 35404; BiGG cro4

Formed in:
- H+ [outside] + chromate [inside] <=> H+ [inside] + chromate [outside] (rxn05526, EC 2.A.51.-.-)
- H+ [outside] + chromate [outside] <=> H+ [inside] + chromate [inside] (rxn13686)
- chromate [inside] <=> chromate [outside] (rxn50098)
Consumed in:
- 1.5 mql7 [outside] + chromate [inside] <=> H2O [inside] + 1.5 Menaquinone 7 [outside] + Cr(OH)3 [inside] (rxn13683)
- 2 H+ [inside] + chromate [inside] + 1.5 methymenaquinol 7 [outside] <=> H2O [inside] + Cr(OH)3 [inside] + 1.5 methylmenaquinone 7 [outside] (rxn13684)
- 1.5 NADH [outside] + 3.5 H+ [inside] + chromate [inside] <=> H2O [inside] + 1.5 NAD [outside] + Cr(OH)3 [inside] (rxn13685)